salicylate biosynthesis II

2 reactions in ModelSEED biochemistry, ordered through shared intermediates.

1. RXN-2008.c (rxn23762): NADPH + O2 + H+ + Benzoyl-CoA => H2O + NADP + 2-hydroxybenzoyl-CoA
2. RXN-2009.c (rxn23763): H2O + 2-hydroxybenzoyl-CoA => CoA + H+ + SALC. EC 3.1.2.-; dG'0 -7.0 +/- 0.4 kcal/mol (eQuilibrator)

Classes: Salicylate Biosynthesis; Aromatic Compound Biosynthesis